# S-(5-Hydroxy-2-furoyl)-CoA + H2O <=> 2-Oxoglutaryl-CoA
KEGG reaction R10211

Equation
S-(5-Hydroxy-2-furoyl)-CoA + H2O <=> 2-Oxoglutaryl-CoA

Compounds
H2O (C00001, H2O)
S-(5-Hydroxy-2-furoyl)-CoA (C03724, C26H38N7O19P3S)
2-Oxoglutaryl-CoA (C20447, C26H40N7O20P3S)

Substrate-product pairs
S-(5-Hydroxy-2-furoyl)-CoA / 2-Oxoglutaryl-CoA (RC03089)

Pathways
Furfural degradation (map00365)
Metabolic pathways (map01100)
Microbial metabolism in diverse environments (map01120)

Enzymes
(EC 3.1.1.-)

Comment
S-(5-Hydroxy-2-furoyl)-CoA hydrolase
